# zinc finger and BTB domain-containing protein 10
KEGG ortholog K10497
Symbol: ZBTB10, RINZF

Functional classification
  KEGG Orthology (KO) > Brite Hierarchies > Protein families: genetic information processing > Transcription factors
  KEGG Orthology (KO) > Brite Hierarchies > Protein families: genetic information processing > Ubiquitin system
  Transcription factors > Eukaryotic type > Zinc finger > Cys2His2 BTB-ZF factors
  Ubiquitin system > Ubiquitin ligases (E3) > Multi subunit type E3 > Cul3 complex > Adoptor and target recognizing subunit (BTB)

Genes in model organisms
  Homo sapiens (human): ZBTB10
  Mus musculus (house mouse): Zbtb10
  Rattus norvegicus (rat): Zbtb10
  Danio rerio (zebrafish): zbtb10

References
  Noratto GD et al. The drug resistance suppression induced by curcuminoids in colon cancer SW-480 cells is mediated by reactive oxygen species-induced disruption of the microRNA-27a-ZBTB10-Sp axis. Mol Nutr Food Res 57:1638-48 (2013) doi:10.1002/mnfr.201200609
